Curated chemical-gene interactions, Comparative Toxicogenomics Database
Organism: Rattus norvegicus

Interactions in context:
- the compound analog inhibits the reaction [Phenylephrine results in increased expression of MYH7 mRNA] (PMID 18851973)
- the compound analog inhibits the reaction [Phenylephrine results in increased expression of NPPA mRNA] (PMID 18851973)

Compound: N(6)-phenyl-cAMP (MeSH C483758)
